Pathway: glutathione biosynthesis
Organism: Shigella flexneri

Class: Sulfur metabolism

Sub-pathway: glutathione from L-cysteine and L-glutamate
Step 2 of 2: Glutathione synthetase, gene gshB (SF2938), UniProt Q83Q91, EC 6.3.2.3
  gamma-L-glutamyl-L-cysteine + glycine + ATP = glutathione + ADP + phosphate + H(+) [RHEA:13557]
  Cofactors: Mg(2+), Mn(2+)
  Evidence for the pathway: by sequence model
